INPP5A, inositol polyphosphate-5-phosphatase, 40kDa (Homo sapiens)
============================================================

Lipid-related gene in the LIPID MAPS Proteome Database (LMP002187). Gene ID 3632. UniProt Q14642.

Synonyms: 5PTASE
Alternate names: type I inositol 1,4,5-trisphosphate 5-phosphatase; InsP3 5-phosphatase; CTCL tumor antigen HD-CL-02; 43 kDa inositol polyphosphate 5-phophatase; inositol polyphosphate-5-phosphatase, 40kD; inositol trisphosphate-5-phosphatase, 40kD; type I inositol-1,4,5-trisphosphate 5-phophatase; type I inositol-1,4,5-trisphosphate 5-phosphatase
Map Location: 10q26.3
EC Number: 3.1.3.56
Summary: The protein encoded by this gene is a membrane-associated type I inositol 1,4,5-trisphosphate (InsP3) 5-phosphatase. InsP3 5-phosphatases hydrolyze Ins(1,4,5)P3, which mobilizes intracellular calcium and acts as a second messenger mediating cell responses to various stimulation. [provided by RefSeq, Jul 2008]
Catalytic Activity: 1D-myo-inositol 1,3,4,5-tetrakisphosphate + H(2)O = 1D-myo-inositol 1,3,4-trisphosphate + phosphate.
Catalytic Activity: D-myo-inositol 1,4,5-trisphosphate + H(2)O = myo-inositol 1,4-bisphosphate + phosphate.
Function: Major isoenzyme hydrolyzing the calcium-mobilizing second messenger Ins(1,4,5)P3, this is a signal-terminating reaction.
Similarity: Belongs to the inositol 1,4,5-trisphosphate 5- phosphatase type I family.
Subcellular Location: Membrane; Lipid-anchor.
Tissue Specificity: Brain; high level in Purkinje cells.
BioCyc pathways: 1D-myo-inositol hexakisphosphate biosynthesis II (mammalian); D-myo-inositol (1,3,4)-trisphosphate biosynthesis; D-myo-inositol (1,4,5)-trisphosphate degradation
Reactome pathways: Synthesis of IP2, IP, and Ins in the cytosol
GO function: inositol-1,3,4,5-tetrakisphosphate 5-phosphatase activity (IEA); inositol-1,4,5-trisphosphate 5-phosphatase activity (IEA); inositol-polyphosphate 5-phosphatase activity (NAS); PH domain binding (IPI)
GO process: inositol phosphate metabolic process (TAS); phosphatidylinositol dephosphorylation (IEA); small molecule metabolic process (TAS)
GO component: extracellular vesicular exosome (IDA); membrane (NAS); plasma membrane (TAS)
Domains: Endonuclease/exonuclease/phosphatase; Inositol polyphosphate-related phosphatase